Hyperlipidemia May Synergize with Hypomethylation in Establishing Trained Immunity and Promoting Inflammation in NASH and NAFLD
Hyperlipidemia May Synergize with Hypomethylation in Establishing Trained Immunity and Promoting Inflammation in NASH and NAFLD. Charles I. V. Drummer, et al. J Immunol Res. 2021;2021:3928323. PMC8632388, F7

Our new integrated working model: multiple-hit trained immunity model with hyperlipidemia and hypomethylation (S-adenosylmethionine (SAM) decrease) for inflammation enhancement in various diet-induced and gene-deficient/genetic mouse models of nonalcoholic steatohepatitis (NASH)/nonalcoholic fatty liver disease (NAFLD). (a) Schematic presentation of trained immunity in NASH and NAFLD. Hyperlipidemia (high-fat diet) acts as the first stimuli to prime the innate immune cells and induce trained immunity. Hypomethylation that is caused by methionine-related nutrient deficiency and SAM synthase deficiency is regarded as second stimulation. This restimulation establishes trained immunity and metabolic reprogramming, leading to a large number of inflammatory cytokine secretion. (b) Epigenetic reprogramming pathway of trained immunity: hyperlipidemia and hyperglycemia inducers bind to their receptors in the cell membrane, increasing trained immunity-related glycolysis, acetyl-CoA production, and mevalonate pathways. Upregulation of three trained immunity pathways leads to increased trained immunity-related histone acetylation (H3K27ac and H3K14ac) and enhance proinflammatory innate immune response. (c) Overview figure shows the trained immunity model in detail. Abbreviations: Me: methylation; AC: acetylation; oxLDL: oxidized low-density lipoprotein; LPS: lipopolysaccharides; CD36: cluster of differentiation 36; TLR4: Toll-like receptor 4; NLRP3: Nod-like receptor family pyrin domain-containing 3; cROS: cytosolic reactive oxygen species; Akt: protein kinase B; mTOR: mechanistic target of rapamycin; ATP: adenosine triphosphate; GLUT1: glucose transporter 1; PTEN KO: phosphatase and tensin homology knockout; acetyl-CoA: acetyl coenzyme A; HAT: histone acetyltransferases; HMGCAR: 3-hydroxy-3-methylglutaryl CoA reductase; ACLY: ATP citrate lyase; H3K27: histone 3 lysine 27 acetylation; H314K: histone 3 lysine 14 acetylation; CBS: cystathionine-β-synthase; BHMT: betaine–homocysteine methyltransferase; MAT1A: methionine adenosyltransferase 1A; SAM: S-adenosylmethionine; SAH: S-adenosylhomocysteine; GNMT: glycine N-methyltransferase; PEMT: phosphatidylethanolamine N-methyltransferase; PC: phosphatidylcholine; CH3: methyl group.

Automatic matches of the figure's words to Homo sapiens gene names (unchecked): CD36, NLRP3, MTOR, TLR4, PTEN, MICE, PPARA, GSTA4, ACLY, PC
